Organism: Corynebacterium urealyticum DSM 7109
Source: RegPrecise 3
Regulator type: RNA regulatory element
Size: 1 genes in 1 operons
Method: comparative genomics reconstruction; positions are relative to the first gene's start codon

Regulated operons:
Operon ykoY
  Element: CACTTGATGGAGGGG... at -178 (score 48.2)
  ykoY (cur_0865): Membrane protein TerC, possibly involved in tellurium resistance

Regulon: yybP-ykoY regulon
Regulator family: RF00080
Regulog: yybP-ykoY - Corynebacteriaceae
